Drug: Reteplase (USAN/INN)
KEGG drug D05721
Also called: Retevase (TN)

[Properties]
* Formula: C1736H2653N499O522S22
* Exact mass: 39546.0247
* Mol weight: 39571.15
* Type: Peptide
* Sequence: SYQGNSDCYF GNGSAYRGTH SLTESGASCL PWNSMILIGK VYTAQNPSAQ ALGLGKHNYC RNPDGDAKPW CHVLKNRRLT WEYCDVPSCS TCGLRQYSQP QFRIKGGLFA DIASHPWQAA IFAKHRRSPG ERFLCGGILI SSCWILSAAH CFQERFPPHH LTVILGRTYR VVPGEEEQKF EVEKYIVHKE FDDDTYDNDI ALLQLKSDSS RCAQESSVVR TVCLPPADLQ LPDWTECELS GYGKHEALSP FYSERLKEAH VRLYPSSRCT SQHLLNRTVT DNMLCAGDTR SGGPQANLHD ACQGDSGGPL VCLNDGRMTL VGIISWGLGC GQKDVPGVYT KVTNYLDWIR DNMRP (Disulfide bridge: 8-89, 29-71, 60-84, 92-223, 135-151, 143-212, 273-312, 269-285, 302-330)

[Efficacy]
* Thrombolytic, Tissue plasminogen activator (t-PA)

[Diseases]
* Myocardial infarction

[Interactions]
* Drug interaction

[Class]
* Blood modifier agent
* DG01950  Antithrombotic agent
* DG01707  Fibrinolytic
* DG01664  Tissue plasminogen activator (t-PA)

[Classification]
* Anatomical Therapeutic Chemical (ATC) classification > B BLOOD AND BLOOD FORMING ORGANS > B01 ANTITHROMBOTIC AGENTS > B01A ANTITHROMBOTIC AGENTS > B01AD Enzymes > B01AD07 Reteplase
* Drug groups > Blood modifier agent > DG01950  Antithrombotic agent > DG01707  Fibrinolytic > DG01664  Tissue plasminogen activator (t-PA)
* New drug approvals in Europe [br08329.html] > European public assessment reports (EPAR) authorised medicine

[Comment]
* tissue plasminogen activator (t-PA) [EC:3.4.21.68]
* Myocardial infarction therapy
* ATC code: B01AD07

[Cross-references]
* CAS: 133652-38-7
* PubChem: 47207382
